Bacillus subtilis 168: enzymatic reactions outside pathways, EC 1.7

Source: BsubCyc

Reactions:
- nitrous oxide + 2 oxidized c-type cytochrome + H2O <=> 2 nitric oxide + 2 reduced c-type cytochrome + 2 H+ (EC 1.7.2.5; NITRIC-OXIDE-REDUCTASE-RXN)
   enzyme: putative nitric-oxide reductase, encoded by yojN (BSU19390)
- ammonium + IMP + NADP+ <=> 2 H+ + GMP + NADPH (EC 1.7.1.7; GMP-REDUCT-RXN)
   enzyme: GMP reductase, encoded by guaC (BSU32130)
- nitrite + an oxidized electron carrier + H2O <=> a reduced two electron carrier + nitrate (EC 1.7.99.4; NITRATREDUCT-RXN)
   enzyme: nitrate reductase (protein J), encoded by narJ (BSU37260)
   enzyme: nitrate reductase, encoded by narI (BSU37250) + narH (BSU37270) + narG (BSU37280)
   enzyme: assimilatory nitrate reductase (catalytic subunit), encoded by nasC (BSU03310) + nasB (BSU03320)
- ammonium + 3 NAD(P)+ + 2 H2O => nitrite + 3 NAD(P)H + 5 H+ (EC 1.7.1.4; RXN0-6377)
   enzyme: assimilatory nitrite reductase subunit, encoded by nasE (BSU03290) + nasD (BSU03300)
